Proposed mechanism for B2M mAb inhibition of AR and cell proliferation, survival, and progression through a MAPK/SREBP-1 signaling pathway in prostate cancer cells
Androgen Receptor Survival Signaling Is Blocked by Anti-β2-microglobulin Monoclonal Antibody via a MAPK/Lipogenic Pathway in Human Prostate Cancer Cells. Wen-Chin Huang, et al. J Biol Chem. 2010 Mar 12;285(11):7947-7956. PMC2832945, FIGURE 7

Proposed mechanism for β2M mAb inhibition of AR and cell proliferation, survival, and progression through a MAPK/SREBP-1 signaling pathway in prostate cancer cells. β2M mAb inhibited p-MAPK and p-AKT expression and decreased SREBP-1 expression in LNCaP and C4-2B cells. By the addition of U0126, a MAPK selective inhibitor, we observed down-regulation of SREBP-1 expression (see B). In addition, β2M mAb inhibited AR and FAS expression; the latter is known to regulate fatty acid biosynthesis, cell membrane integrity, energy metabolism, and lipid raft-regulated cell signaling (, , ), which ultimately control prostate cancer cell proliferation, survival, and progression.

Candidate Homo sapiens genes, from OCR of the figure and alias matching: B2M, FAS, AR
